Caption: (A) Scheme of the flavonoid pathway with the flavonoid aglycones at the nodes, and the enzymatic reactions on the edges. Nodes are labeled with the name of the metabolite and the corresponding variable in the model ( to ). Edges are labeled with the enzyme name and the kinetic parameter estimated by the model (). At the ends of the pathway the modified flavonols and anthocyanidins accumulate. Abbreviations: F3H, flavanone 3-hydroxylase; FLS, flavonol synthase; DFR, dihydroflavonol 4-reductase; ANS, anthocyanidin synthase. (B) Molecular structure of quercetin, one of the flavonoid aglycones.
Paper: The Flavonoid Pathway in Tomato Seedlings: Transcript Abundance and the Modeling of Metabolite Dynamics. Marian Groenenboom, et al. PLoS One. 2013;8(7):e68960. PMC3724892, F1
Pathway figure: The Flavonoid Pathway in Tomato Seedlings: Transcript Abundance and the Modeling of Metabolite Dynamics
